Pathway figure: Disorders of the adrenal cortex: Genetic and molecular aspects
Paper: Disorders of the adrenal cortex: Genetic and molecular aspects. Georgia Pitsava, et al. Front Endocrinol (Lausanne). 2022;13:931389. PMC9465606, F1
Possible Homo sapiens genes, matched automatically to the figure's text: POMC, MC2R, ATP8A2, ADCY1, ADCY2, ADCY3, ADCY4, ADCY5, ADCY6, ADCY7, ADCY8, ADCY9, ADCY10, CREB1, CREB3, CREB5, CREB3L1, CREB3L2, CREB3L3, CREB3L4, CREM, ATF1, ATF2, ALDH7A1, PDE2A, PDE9A, PDE10A, PDE11A, PDE1A, PDE1B, PDE1C, PDE3A, PDE3B, PDE4A, PDE4B, PDE4C, PDE4D, PDE6A, PDE6B, PDE6C, PDE7A, PDE7B, PDE8A, PDE8B, APRT, MFAP1

Caption: Schematic representation of activation of the cyclic adenosine monophosphate (cAMP) signaling pathway in normal adrenocortical cells.
